A drug

Properties
- Source: Laccifer lacca KERR

Efficacy
- Pharmaceutic aid (tablet coating)

The drug described above: Purified shellac (JP18)
KEGG drug D05279

Classification
- Crude drugs > Animals > Insects
- Drugs listed in the Japanese Pharmacopoeia > Chemicals

Cross-references
- PubChem: 17398266
